S-adenosyl-L-methionine:dTDP-3-amino-3,4,6-trideoxy-alpha-D-glucopyranose 3-N,N-dimethyltransferase
KEGG reaction R06427

Equation:
dTDP-3-amino-3,4,6-trideoxy-D-glucose + 2 S-Adenosyl-L-methionine <=> dTDP-D-desosamine + 2 S-Adenosyl-L-homocysteine

Compounds:
* S-Adenosyl-L-methionine (C00019, C15H22N6O5S)
* S-Adenosyl-L-homocysteine (C00021, C14H20N6O5S)
* dTDP-3-amino-3,4,6-trideoxy-D-glucose (C11910, C16H27N3O13P2)
* dTDP-D-desosamine (C11911, C18H31N3O13P2)

Substrate-product pairs:
* S-Adenosyl-L-methionine / S-Adenosyl-L-homocysteine (RC00003)
* dTDP-3-amino-3,4,6-trideoxy-D-glucose / dTDP-D-desosamine (RC01515)

Pathways:
* Polyketide sugar unit biosynthesis (map00523)
* Metabolic pathways (map01100)
* Biosynthesis of secondary metabolites (map01110)
* Biosynthesis of nucleotide sugars (map01250)

Modules:
* dTDP-D-desosamine biosynthesis (M00797)

Enzymes:
* dTDP-3-amino-3,4,6-trideoxy-alpha-D-glucopyranose N,N-dimethyltransferase (EC 2.1.1.234)

Orthologs:
* dTDP-3-amino-3,4,6-trideoxy-alpha-D-glucopyranose N,N-dimethyltransferase (desVI, eryCVI, K13311)
* dTDP-3-amino-2,3,6-trideoxy-4-keto-D-glucose/dTDP-3-amino-3,4,6-trideoxy-alpha-D-glucopyranose N,N-dimethyltransferase (megDIII, K13326)

Cross-references:
* RHEA: 31762
